guanine nucleotide exchange protein C9orf72
KEGG ortholog K23609
Symbol: C9ORF72

Pathways
  Autophagy - animal (map04140)
  Amyotrophic lateral sclerosis (map05014)
  Pathways of neurodegeneration - multiple diseases (map05022)

Diseases
  Frontotemporal dementia and amyotrophic lateral sclerosis (H02342)

Functional classification
  KEGG Orthology (KO) > Brite Hierarchies > Protein families: genetic information processing > Membrane trafficking
  Membrane trafficking > Autophagy > Other autophagy associated proteins > Rab associated proteins

Genes in model organisms
  Homo sapiens (human): C9orf72
  Mus musculus (house mouse): C9orf72
  Caenorhabditis elegans (nematode): alfa-1
  Rattus norvegicus (rat): C9orf72
  Danio rerio (zebrafish): zgc:100846

Cross-references
  GO: 0005085

References
  DeJesus-Hernandez M et al. Expanded GGGGCC hexanucleotide repeat in noncoding region of C9ORF72 causes chromosome 9p-linked FTD and ALS. Neuron 72:245-56 (2011) doi:10.1016/j.neuron.2011.09.011
